# 1D-myo-inositol 1,4,5-trisphosphate(6-)
Type: small molecule
Organism: Homo sapiens
Identifier: CHEBI:203600

Curated causal relations that act on it:
PLCB2 (1-phosphatidylinositol 4,5-bisphosphate phosphodiesterase beta-2) up-regulates the quantity of 1D-myo-inositol 1,4,5-trisphosphate(6-) (small molecule) by chemical modification.
  Evidence (PMID 23994464; Homo sapiens): The first phase of this signal is likely mediated by phospholipase Cβ (PLCβ) enzymes leading to the generation of IP3 and concomitant release of Ca2+ from intracellular stores

PLCB3 (1-phosphatidylinositol 4,5-bisphosphate phosphodiesterase beta-3) up-regulates the quantity of 1D-myo-inositol 1,4,5-trisphosphate(6-) (small molecule) by chemical modification.
  Evidence (PMID 23994464; Homo sapiens): The first phase of this signal is likely mediated by phospholipase Cβ (PLCβ) enzymes leading to the generation of IP3 and concomitant release of Ca2+ from intracellular stores